Curated chemical-gene interactions, Comparative Toxicogenomics Database
Organism: Sus scrofa

Effects on cell and tissue processes:
- [deoxynivalenol affects regulation of cellular metabolic process] which affects the abundance of the compound, in Intestinal Mucosa, Cell Line (PMID 35307453)
- [deoxynivalenol affects regulation of metabolic process] which results in decreased abundance of the compound, in Serum (PMID 35307453)

Compound: Lysophosphatidylcholines (MeSH D008244)
